Neurotransmitter Signaling Pathway (SBML model, repository sybila/biodivine-boolean-models)

Publication: PMID 17010384

Background A Boolean network is a simple computational model that may provide insight into the overall behavior of genetic networks and is represented by variables with two possible states (on/off), of the individual nodes/genes of the network. In this study, a Boolean network model has been used to simulate a molecular pathway between two neurotransmitter receptor, dopamine and glutamate receptor, systems in order to understand the consequence of using logic gate rules between nodes, which have two possible states (active and inactive). Results The dynamical properties of this Boolean network model of the biochemical pathway shows that, the pathway is stable and that, deletion/knockout of certain biologically important nodes cause significant perturbation to this network. The analysis clearly shows that in addition to the expected components dopamine and dopamine receptor 2 (DRD2), Ca2+ ions play a critical role in maintaining stability of the pathway. Conclusion So this method may be useful for the identification of potential genetic targets, whose loss of function in biochemical pathways may be responsible for disease onset. The molecular pathway considered in this study has been implicated with a complex disorder like schizophrenia, which has a complex multifactorial etiology.

Compartments: cytosol

Species
- Dopamine_Receptor_1: symbol S_1; initial 0; levels 0-1. UniProt ID: P21728 D(1A) domaine receptor
- Glutamate_Receptor: symbol S_2; initial 0; levels 0-1. Glutamate Receptor 1 UniProt ID: P42261
- Adenylate_cyclase: symbol S_3; initial 0; levels 0-1. Adenylate cyclase type 9 UnitProt ID: O60503
- Packaging_Proteins: symbol S_4; initial 0; levels 0-1
- Dopamine_Receptor_2: symbol S_5; initial 0; levels 0-1. D(2) dopamine receptor UniProt ID: P14416
- DARPP32: symbol S_6; initial 0; levels 0-1. Protein phosphatase 1 regulatory subunit 1B UniProt ID:Q9UD71
- Exocytosis: symbol S_7; initial 0; levels 0-1. A form of active and bulk transport that enables cells to expell molecules, such as neurotransmitters, out of the cell.
- Tryosine_hydroxylase: symbol S_8; initial 0; levels 0-1. Tyrosine 3-monooxygenase, UniProt ID: P07101
- Glutamate: symbol S_9; initial 0; levels 0-1. PubChem ID: CID 23672308
- Calcium: symbol S_10; initial 0; levels 0-1. Calcium Ion PubChem ID: CID 271
- Calcineurin: symbol S_11; initial 0; levels 0-1. Heterodimer composed of one catalytic subunit and one regulatory subunit. There are three isoforms of the catalytic subunit:
- Protein_Kinase_A: symbol S_12; initial 0; levels 0-1. Holoenzyme consisting of a regulatory subunit dimer and a catalytic subunit bound to each regulatory subunit. Isoforms of the catalytic subunits:
- Dopamine: symbol S_13; initial 0; levels 0-1. PubChem ID: CID 681
- Protein_Phosphatase_1: symbol S_14; initial 0; levels 0-1. Each protein phosphatase 1 molecule consists of a catalytic subunit and one or several regulatory subunits. Isoforms of the catalytic subunit
- Phospholipase_C: symbol S_15; initial 0; levels 0-1. Membrane Associated: Phospholipase A2, membrane associated, UniProt ID: P14555 or cytosolic: Cytosolic phospholipase A2,
- COMT: symbol S_16; initial 0; levels 0-1. COMT protein UniProt ID: Q9BWC7

Logical rules
- Dopamine_Receptor_1: level 1 if S_13 = 1; otherwise 0
   inputs: Dopamine (activates)
   Dopamine directly activates dopamine receptor 1 [1].
- Glutamate_Receptor: level 1 if S_12 = 1 and S_9 = 1 and not (S_14 = 1); otherwise 0
   inputs: Protein_Kinase_A (activates), Glutamate (activates), Protein_Phosphatase_1 (inhibits)
   The activation of glutamate receptor, needs the presence of both protein kinase A and the ligand, glutamate therefore, a ??AND?? gate between protein kinase A and glutamate, ??AND NOT?? protein phosphatase 1 [1].
- Adenylate_cyclase: level 1 if S_1 = 1 and not (S_5 = 1); otherwise 0
   inputs: Dopamine_Receptor_2 (inhibits), Dopamine_Receptor_1 (activates)
   Adenylate cyclase is activated by dopamine receptor 1 and not by dopamine receptor 2 [1].
- Packaging_Proteins: level 1 if S_2 = 1; otherwise 0
   inputs: Glutamate_Receptor (activates)
   Activation of glutamate receptor results in activation of the packaging proteins [1].
- Dopamine_Receptor_2: level 1 if S_13 = 1; otherwise 0
   inputs: Dopamine (activates)
   Dopamine directly activates dopamine receptor 2 [1].
- DARPP32: level 1 if S_12 = 1 and not (S_11 = 1); otherwise 0
   inputs: Protein_Kinase_A (activates), Calcineurin (inhibits)
   DARPP32 is activated by protein kinase A and not by calcineurin [1].
- Exocytosis: level 1 if S_4 = 1; otherwise 0
   inputs: Packaging_Proteins (activates)
   Presence of packaging proteins causes exocytosis [1].
- Tryosine_hydroxylase: level 1 if S_8 = 1; otherwise 0
   inputs: Tryosine_hydroxylase (activates)
   Tyrosine hydroxylase activates itself [1].
- Glutamate: level 1 if S_9 = 1; otherwise 0
   inputs: Glutamate (activates)
   Glutamate activates itself [1].
- Calcium: level 1 if S_15 = 1 or S_2 = 1; otherwise 0
   inputs: Glutamate_Receptor (activates), Phospholipase_C (activates)
   Calcium is activated by either phospholipase C or glutamate receptor [1].
- Calcineurin: level 1 if S_10 = 1; otherwise 0
   inputs: Calcium (activates)
   The intracellular calcium activates calcineurin [1,2].
- Protein_Kinase_A: level 1 if S_3 = 1; otherwise 0
   inputs: Adenylate_cyclase (activates)
   Adenylate cyclase directly activates protein kinase A [1].
- Dopamine: level 1 if S_8 = 1 and not (S_16 = 1); otherwise 0
   inputs: Tryosine_hydroxylase (activates), COMT (inhibits)
   Tyrosine hydroxylase up-regulates dopamine, and COMT down-regulates dopamine. Tyrosine hydroxylase and not COMT activates dopamine [1].
- Protein_Phosphatase_1: level 1 if not (S_6 = 1); otherwise 0
   inputs: DARPP32 (inhibits)
   DARPP32 inhibits protein phosphatase 1 [1].
- Phospholipase_C: level 1 if S_5 = 1; otherwise 0
   inputs: Dopamine_Receptor_2 (activates)
   The dopamine receptor 2 directly activates phospholipase C [1].
- COMT: level 1 if S_13 = 1; otherwise 0
   inputs: Dopamine (activates)
   Dopamine directly activates COMT [1].